2,3-diketo5-methylthio-1-phosphopentane (cpd11295) in ModelSEED biochemistry

formula C6H9O6PS, charge -2, mass 241.0; SMILES CSCCC(=O)C(=O)COP(=O)([O-])[O-]; InChIKey HKEAOVFNWRDVAJ-UHFFFAOYSA-L

Synonyms: 1-phospho-2,3-diketo-5-methylthiopentane; 1-phosphoryloxy-2,3-diketo-5-methylthiopentane; 2,3-Diketo-5-methylthiopentyl-1-phosphate; 2,3-diketo-5-methylthio 1-phosphopentane; 2,3-diketo-5-methylthio-1-phosphopentane; 2,3-diketo-5-methylthiopentyl 1-phosphate; 2,3-diketo-5-methylthiopentyl-1-phosphate; 2-3-diketo-5-methylthio-1-phosphopentane

KEGG C15650; MetaCyc CPD-8999; ChEBI 58828, 59505; BiGG dkmpp, hkmpp

Formed in:
- methylthioribulose-1-phosphate => H2O + 2,3-diketo5-methylthio-1-phosphopentane (rxn05104, EC 4.2.1.109)
Consumed in:
- 2,3-diketo5-methylthio-1-phosphopentane <=> 2-Hydroxy-3-keto-5-methylthiopentenyl-1-phosphate (rxn05105, EC 3.1.3.77, 5.3.2.5)
- H2O + 2,3-diketo5-methylthio-1-phosphopentane => Phosphate + 1,2-dihydroxy-3-keto-5-methylthiopentene (rxn05107, EC 3.1.3.77)
- H2O + O2 + 2,3-diketo5-methylthio-1-phosphopentane => Phosphate + Formate + 2 H+ + 4-methylthio 2-oxobutyrate (rxn08348)
- 3 H2O + 2 NAD + 2,3-diketo5-methylthio-1-phosphopentane => 2 NADH + Phosphate + Formate + 4 H+ + 4-methylthio 2-oxobutyrate (rxn08349)
- 3 H2O + 2,3-diketo5-methylthio-1-phosphopentane => Phosphate + Formate + 6 H+ + 4-methylthio 2-oxobutyrate (rxn10075)